Analyze relevant data from MetaboAnalyst and KEGG websites to identify key differential metabolites, and then use Adobe Illustrator 2021 V25
First Report of Fungal Pathogens Causing Leaf Spot on Sorghum–Sudangrass Hybrids and Their Interactions with Plants. Junying Li, et al. Plants (Basel). 2023 Sep;12(17). PMC10489663, F11

Analyze relevant data from MetaboAnalyst and KEGG websites to identify key differential metabolites, and then use Adobe Illustrator 2021 V25.3.1.390 mapping software to obtain pathway maps. The white box in the diagram represents an undetected metabolite. The pink box represents significant enrichment of metabolites. The green box represents a significant reduction in metabolites. The yellow box represents the metabolic pathway
